Pathway figure: Rickettsia spp. intracellular life cycle and host innate responses
Paper: Pattern Recognition Receptors in Innate Immunity to Obligate Intracellular Bacteria. James R. Fisher, et al. Zoonoses (Burlingt). ;1(1):10. PMC8909792, F2
Text mining of the figure suggests these Homo sapiens genes: TG, MYD88, TLR2, NLRP3, TLR4

Caption: After entering the host cell through endocytosis, Rickettsia bacteria undergo endolysosome escape and cytoplasmic replication, similar to O. tsutsugamushi. However, these bacteria exit from the host cell either by direct transfer to the adjacent cell (Spotted Fever Group), focal lysis (Spotted Fever Group), or cell lysis (Typhus Group). Host immune recognition is mediated by TLR2/4-regulated mechanisms, which activate the MyD88 pathway, or NLRP3/ASC, which activate the inflammasome. Recognition of Rickettsia is followed by rapid transcription of proinflammatory cytokines and chemokines.
